Organism: Escherichia coli O6:H1 (strain CFT073 / ATCC 700928 / UPEC)

Member: Undecaprenyl-phosphate alpha-N-acetylglucosaminyl 1-phosphate transferase, gene wecA (c4704), UniProt P0AC79, EC 2.7.8.33
  di-trans,octa-cis-undecaprenyl phosphate + UDP-N-acetyl-alpha-D-glucosamine = N-acetyl-alpha-D-glucosaminyl-di-trans,octa-cis-undecaprenyl diphosphate + UMP [RHEA:28090]
  Cofactors: Mg(2+), Mn(2+)
  Location: Cell inner membrane; Multi-pass membrane protein
  Evidence for the pathway: by sequence model
Member: dTDP-fucosamine acetyltransferase, gene wecD (c4710), UniProt Q8FBQ3, EC 2.3.1.210
  dTDP-4-amino-4,6-dideoxy-alpha-D-galactose + acetyl-CoA = dTDP-4-acetamido-4,6-dideoxy-alpha-D-galactose + CoA + H(+) [RHEA:34443] PMID:16855251
  Function: Catalyzes the acetylation of dTDP-fucosamine (dTDP-4-amino-4,6-dideoxy-D-galactose) to dTDP-Fuc4NAc, which is utilized in the biosynthesis of the enterobacterial common antigen (ECA).
  Evidence for the pathway: curator inference (PMID:16855251)
Member: TDP-N-acetylfucosamine:lipid II N-acetylfucosaminyltransferase, gene wecF (c4714), UniProt Q8FBP9, EC 2.4.1.325
  beta-D-ManNAcA-(1->4)-alpha-D-GlcNAc-di-trans,octa-cis-undecaprenyl diphosphate + dTDP-4-acetamido-4,6-dideoxy-alpha-D-galactose = alpha-D-FucNAc4-(1->4)-beta-D-ManNAcA-(1->4)-D-GlcNAc-undecaprenyl diphosphate + dTDP + H(+) [RHEA:28759]
  Location: Cell inner membrane; Peripheral membrane protein
  Function: Catalyzes the synthesis of Und-PP-GlcNAc-ManNAcA-Fuc4NAc (Lipid III), the third lipid-linked intermediate involved in ECA synthesis.
  Evidence for the pathway: by sequence model
Member: UDP-N-acetyl-D-mannosaminuronic acid transferase, gene wecG (c4716), UniProt Q8FBP7, EC 2.4.1.180
  UDP-N-acetyl-alpha-D-mannosaminouronate + N-acetyl-alpha-D-glucosaminyl-di-trans,octa-cis-undecaprenyl diphosphate = beta-D-ManNAcA-(1->4)-alpha-D-GlcNAc-di-trans,octa-cis-undecaprenyl diphosphate + UDP + H(+) [RHEA:28366]
  Function: Catalyzes the synthesis of Und-PP-GlcNAc-ManNAcA (Lipid II), the second lipid-linked intermediate involved in enterobacterial common antigen (ECA) synthesis.
  Evidence for the pathway: by sequence model
Member: Probable ECA polymerase, gene wzyE (c4715), UniProt Q8FBP8
  Location: Cell inner membrane; Multi-pass membrane protein
  Function: Probably involved in the polymerization of enterobacterial common antigen (ECA) trisaccharide repeat units.
  Evidence for the pathway: by sequence model

Pathway: enterobacterial common antigen biosynthesis (bacterial outer membrane biogenesis) in Escherichia coli O6:H1 (strain CFT073 / ATCC 700928 / UPEC).
